Automatic matches of the figure's words to Homo sapiens gene names (unchecked): CTNNB1, LRP6, LRP5, RUNX2, VHL, GRM5

Caption: ASC mediates diverse signals to participate in osteogenesis. (A) BMP/Smads and Wnt/GSK-3β/β-Catenin pathways promote ASC differentiation into osteoblast. The lncRNA participates in the regulation of the Wnt/β-Catenin signaling pathway, and cAMP can act on Runx2 and Osterix genes. (B) OPG/RANKL/RANK, HIF-1a, and TGF-β pathways inhibit ASC differentiation into osteoclast. (C) Ca2+, integrin, PG, and NO signaling participate in bone resorption and formation. The miRNA enhances the activation of the K-ras/MEK/ERK pathway, which contributes to bone proliferation.
Paper: Current applications of adipose-derived mesenchymal stem cells in bone repair and regeneration: A review of cell experiments, animal models, and clinical trials. Zhengyue Zhang, et al. Front Bioeng Biotechnol. 2022;10:942128. PMC9490047, F1
Pathway figure: Current applications of adipose-derived mesenchymal stem cells in bone repair and regeneration: A review of cell experiments, animal models, and clinical trials
